nitrofen
Gallus gallus, Comparative Toxicogenomics Database, MeSH C007350

Interactions in context:
- nitrofen inhibits the reaction [[6-fluorotestosterone co-treated with Norgestrel] binds to and results in increased activity of AR protein] (PMID 33049310)
